3 reactions in ModelSEED biochemistry, ordered through shared intermediates.

1. L-Leucine <=> L-beta-Leucine
  (2S)-alpha-leucine 2,3-aminomutase, rxn00807; EC 5.4.3.7; dG'0 2.0 +/- 0.7 kcal/mol (eQuilibrator)
2. 2-Oxoglutarate + L-beta-Leucine <=> L-Glutamate + beta-Ketoisocaproate
  RXN-7690.c, rxn24380; dG'0 -1.6 +/- 0.5 kcal/mol (eQuilibrator)
3. H2O + beta-Ketoisocaproate => Acetate + H+ + Isobutyrate
  RXN-7691.c, rxn24381; dG'0 -14.6 +/- 0.4 kcal/mol (eQuilibrator)

These steps belong to the MetaCyc pathway L-leucine degradation II.
Classes: L-leucine Degradation; Proteinogenic Amino Acid Degradation; Amino Acid Degradation; Degradation/Utilization/Assimilation